Relations of Homo sapiens CERT1 in Comparative Toxicogenomics Database, through Pathway Commons
Pathway Commons computed the links between genes from records about chemicals. Many just mean that two genes share a chemical or a treatment in the cited papers.

CERT1 has its state changed by AQP7 [PMID 11972053, 32406909]; AQP9 [PMID 11972053, 19341753, 32406909]; AS3MT [PMID 28537708, 32406909]; CTSL [PMID 23968587, 32406909]; GSTO1 [PMID 16930657, 32406909]; PNP [PMID 12928150, 19248796, 32406909]; SLCO1B1 [PMID 16479312, 32406909].
CERT1 is affected by 2-methylcholine [PMID 21179406]; Arsenic [PMID 25304211]; Delta(9)-tetrahydrocannabinol [PMID 27635674]; FR900359 [PMID 37730182]; Resveratrol [PMID 23557933]; Selenium [PMID 19244175]; Vitamin E [PMID 19244175]; aflatoxin B1 [PMID 27153756]; arsenite(3-) [PMID 32406909]; benzo[a]pyrene [PMID 20064835, 22228805]; benzo[a]pyrene diol epoxide I [PMID 19150397, 20018196]; bisphenol A [PMID 29275510, 31601247, 33221593, 33296240]; butanal [PMID 26079696]; caffeine [PMID 35688186]; cisplatin [PMID 27392435]; copper(II) sulfate [PMID 20599845]; crocidolite asbestos [PMID 18687144]; cyclosporin A [PMID 20106945]; doxorubicin [PMID 29803840]; formaldehyde [PMID 23649840]; ivermectin [PMID 32959892]; lead(0) [PMID 28903495]; paracetamol [PMID 25704631]; potassium dichromate [PMID 23718831]; sunitinib [PMID 31533062].
CERT1 is affected by valproic acid [PMID 23179753, 27188386].
CERT1 is in a complex with G3BP1.